Organism: Homo sapiens
Location: Melanosome; Secreted; Endoplasmic reticulum lumen; Sarcoplasmic reticulum lumen
General function: Involved in calcium ion binding
Specific function: Involved in regulation of vitamin K-dependent carboxylation of multiple amino-terminal glutamate residues. Seems to inhibit gamma-carboxylase GGCX. Binds 7 calcium ions with a low affinity

Associated metabolites:
Calcium

Gene Ontology:
Function: calcium ion binding; ion binding; binding; metal ion binding; cation binding

References:
PMID 19159218, PMID 15489334, PMID 18691976, PMID 17081983, PMID 19413330, PMID 16964243, PMID 17081065, PMID 12665801, PMID 12643545, PMID 9675259, PMID 9598325, PMID 10222138

Protein: Calumenin (gene CALU, UniProt O43852, HMDBP07534, locus 7q32.1); also called Crocalbin, IEF SSP 9302